MNXR94751: 2-Acyl-sn-glycero-3-phosphoethanolamine (n-C14:0) transporter via facilitated diffusion (periplasm)

Reaction: PE(0:0/14:0) (MNXM34809) [side 1] = PE(0:0/14:0) (MNXM34809) [side 2]
Mass and charge balanced. Transport between compartments.
Compounds:
- PE(0:0/14:0) (MNXM34809; chebi:145244), C19H40NO7P, charge 0, SMILES CCCCCCCCCCCCCC(=O)O[C@H](CO)COP(=O)(O)OCCN

The same reaction in each source database:
- BiGG 2AGPE140tipp (2-Acyl-sn-glycero-3-phosphoethanolamine (n-C14:0) transporter via facilitated diffusion (periplasm)): 2-Acyl-sn-glycero-3-phosphoethanolamine (n-C14:0) [cytosol] = 2-Acyl-sn-glycero-3-phosphoethanolamine (n-C14:0) [periplasm]
